A drug

[Efficacy]
  Hemostatic

This drug is Gelathrombin (JAN).
KEGG drug D09811

[Cross-references]
  PubChem: 124490551
